Chlorophyll degradation in Citrus unshiu (Satsuma mandarin) (Citrus nobilis var. unshiu)

Class: Porphyrin-containing compound metabolism

Member: Chlorophyllase-1, chloroplastic, UniProt Q94LX1, EC 3.1.1.14
  a chlorophyll + H2O = a chlorophyllide + phytol + H(+) [RHEA:19605]
  Location: Plastid, chloroplast
  Function: Catalyzes the hydrolysis of ester bond in chlorophyll to yield chlorophyllide and phytol.
